# iCARM1
Type: synthetic organic

Targets:
- coactivator associated arginine methyltransferase 1 [CARM1] (inhibitor, inhibition; pIC50 4.9; human; PMID 38713486)
- coactivator associated arginine methyltransferase 1 [CARM1] (inhibitor, inhibition; pKi 6.2; human; PMID 38713486)